Selenocysteinyl-tRNA(Sec) biosynthesis in Coxiella burnetii (strain RSA 331 / Henzerling II)

Class: Aminoacyl-tRNA biosynthesis

Sub-pathway: L-seryl-tRNA(Sec) from L-serine and tRNA(Sec)
Step 1 of 1: Serine--tRNA ligase, gene serS (COXBURSA331_A1339), UniProt A9NDR1, EC 6.1.1.11
  tRNA(Ser) + L-serine + ATP = L-seryl-tRNA(Ser) + AMP + diphosphate + H(+) [RHEA:12292]
  tRNA(Sec) + L-serine + ATP = L-seryl-tRNA(Sec) + AMP + diphosphate + H(+) [RHEA:42580]
  Location: Cytoplasm
  Evidence for the pathway: by sequence model
